Caption: On the right, signaling pathways involved in mediating cavernosal smooth muscle cell (CSMC) relaxation. On the left, signaling pathway involved in mediating CSMC contraction. During normal conditions, there is a balance between pro-erectile and pro-relaxation signaling pathways resulting in a normal erectile function. During hypertension, there is an increase in pro-contractile signaling and/or decrease in pro-relaxation signaling resulting in increased contractility and decrease relaxation of CSMC, therefore, resulting in ED. Treatment with hypertensive drugs resulting in either increasing CSMC relaxation (i.e. PDEi), or decreasing CSMC contractility (i.e. ACEi), which will result in improvement of CSMC function and improving or restoring erectile function. Ach: acetylcholine, ACE: angiotensin converting enzyme, ACEi: ACE inhibitors, CBS: cystathionine-β-synthase, CSE: cystathionine gamma-lyase, DAG: diacylglycerol, H2S: hydrogen sulfide, IP3: inositol 1,4,5-trisphosphate, PIP2: phosphatidylinositol 4,5-bisphosphate, MLC: myosin light chain, MLCK: myosin light chain kinase, NO: nitric oxide, PLC: phospholipase C, PDE: phosphodiesterase, PDEi: PDE inhibitors.
Paper: New Insights into Hypertension-Associated Erectile Dysfunction. Kenia Pedrosa Nunes, et al. Curr Opin Nephrol Hypertens. ;21(2):163-170. PMC4004343, Figure 1
Pathway figure: New Insights into Hypertension-Associated Erectile Dysfunction
